Ankrah2021 - Genome scale metabolic model of Drosophila gut microbe Acetobacter pomorum (BioModels MODEL2002040003): Cell wall biosynthesis
Organism: Acetobacter pomorum
1 reaction and 1 gene.

- UDP-N-acetyl-D-glucosamine + Undecaprenyl phosphate <=> UMP + Undecaprenyl diphospho N-acetyl-glucosamine in the cytoplasm. UDP-N-acetylglucosamine:undecaprenylphosphate N-acetylglucosamine -1-phosphate transferase (EC 2.7.8.33), encoded by ApDm4_2453.